MNXR133523: phosphoenolpyruvate carboxykinase (ATP)

Reaction: CTP + oxaloacetate = CO2 + CDP + phosphoenolpyruvate
Not balanced or not checked.
Compounds:
- CTP (MNXM1103718; chebi:37563), C9H12N3O14P3, charge -4, SMILES NC1=NC(=O)N([C@@H]2O[C@H](COP(=O)([O-])OP(=O)([O-])OP(=O)([O-])[O-])[C@@H](O)[C@H]2O)C=C1
- oxaloacetate (MNXM46; chebi:16452), C4H2O5, charge -2, SMILES O=C([O-])CC(=O)C(=O)[O-]
- CO2 (MNXM13; chebi:16526), CO2, charge 0, SMILES O=C=O
- CDP (named as in the source reaction)
- phosphoenolpyruvate (MNXM73; chebi:58702), C3H2O6P, charge -3, SMILES C=C(OP(=O)([O-])[O-])C(=O)[O-]
EC numbers: 4.1.1.49 (phosphoenolpyruvate carboxykinase (ATP))

The same reaction in each source database:
- SABIO-RK 7853: CTP + Oxaloacetate = Phosphoenolpyruvate + CO2 + CDP
